Pathway figure: De novo synthesis and recycling pathways of UDP-sugars
Paper: Quantitative HPLC-MS analysis of nucleotide sugars in plant cells following off-line SPE sample preparation. Robert Behmüller, et al. Anal Bioanal Chem. 2014;406(13):3229-3237. PMC3992224, F1

Caption: De novo synthesis and recycling pathways of UDP-sugars. Enzymes, 1 UDP-glucose dehydrogenase (UGD); 2 myo-inositol-oxygenase (MIOX); 3 glucuronic acid-1-kinase (Glucuronokinase); 4 UDP-sugar pyrophosphorylase (USP); 5 arabinose-1-kinase (Arabinokinase); 6 putative xylose-1-kinase (not known); 7 galacturonic acid-1-kinase; 8 galactose-1-P kinase (Galactokinase); 9 UDP-glucuronic acid 4-epimerase; 10 UDP-xylose synthase; 11 UDP-apiose synthase; 12 UDP-xylose epimerase; the “de novo synthesis/recycling” pathway including inositol-1-P, inositol, glucuronic acid, and glucuronic acid-1-P is also referred to as “Inositol oxygenation pathway”
